# TRIP12 (thyroid hormone receptor interactor 12)

Organism: Homo sapiens
Source: UbiBrowser, known E3 ligase substrates

E3 family: SINGLE_OTHER

Substrates (5):
- ARFGAP1 (ARF GTPase activating protein 1): PMID 22028794
- CDKN2A (cyclin dependent kinase inhibitor 2A): PMID 22199232
- NAE1 (NEDD8 activating enzyme E1 subunit 1): Our data suggest that that TRIP12 promotes degradation of APP-BP1 by catalyzing its ubiquitination, which in turn modulates the neddylation pathway; PMID 18627766
- SOX6 (SRY-box transcription factor 6): RESULTS: We found that the E3 ligase Trip12, a HECT domain E3 ubiquitin ligase, recognizes and polyubiquitinates Sox6; PMID 23663701
- SMARCE1 (SWI/SNF related BAF chromatin remodeling complex subunit E1): PMID 22199232
